hsa-miR-2681-5p
Mus musculus, miRTarBase

Content: experimentally tested microRNA to target interactions; genes are those of the organism named

Weak evidence from HITS-CLIP聽, PMID 24038734 (1):
- Tgfbr3 (transforming growth factor, beta receptor III)
